MNXR201835: reaction in the MetaNetX namespace

Reaction: PMF [side 1] + Co(2+) [side 1] = PMF [side 2] + Co(2+) [side 2]
Mass and charge balanced. Transport between compartments.
Compounds:
- PMF (MNXM01; mnx:PMF), H, charge 1, SMILES [H+]
- Co(2+) (MNXM90960; chebi:48828), Co, charge 2, SMILES [Co+2]

The same reaction in each source database:
- Rhea 73035: Co(2+)(out) + H(+)(out) = Co(2+)(in) + H(+)(in)
